EC 1.1.1.390: sulfoquinovose 1-dehydrogenase

Reaction catalysed:
- 6-sulfo-D-quinovose + NAD(+) = 6-deoxy-6-sulfo-D-glucono-1,5-lactone + NADH + H(+)
Comments:
- The enzyme, characterized from the bacterium Pseudomonas putida SQ1, participates in a sulfoquinovose degradation pathway.
- Activity with NADP(+) is only 4% of that with NAD(+).
Class: Oxidoreductases (EC 1.-.-.-) > Acting on the CH-OH group of donors (EC 1.1.-.-) > With NAD(+) or NADP(+) as acceptor (EC 1.1.1.-)
Rhea reactions: 6-sulfo-D-quinovose + NAD(+) = 6-deoxy-6-sulfo-D-glucono-1,5-lactone + NADH + H(+) (RHEA:47896)

Swiss-Prot proteins (1 in 1 organisms):
- Pseudomonas putida (Arthrobacter siderocapsulatus): PpSQ1_00405 (P0DOV5)
